Category: Gaucher Disease, Type 1
Organism: Homo sapiens
Source: DisGeNet, disease

Members (5):
- ACE, CHIT1, GBA1, SCARB2, SNCA